Shigella boydii serotype 6 O antigen biosynthesis

Organisms with evidence: Bacillus subtilis subsp. subtilis str. 168, Escherichia coli str. K-12 substr. MG1655, Staphylococcus aureus, Bacillus spizizenii str. W23, Escherichia coli, Escherichia coli O157:H7
Source: MetaCyc
The source copy stores no step order; order and directions below are inferred from shared metabolites.

Identifier: PWY-8232
Pathway class: O-Antigen Biosynthesis
Expected taxonomic range: Gammaproteobacteria

Reactions in order:
1. UDP-N-acetyl-α-D-glucosamine + di-trans,octa-cis-undecaprenyl phosphate => N-acetyl-α-D-glucosaminyldiphospho-ditrans,octacis-undecaprenol + UMP (EC 2.7.8.33; GLCNACPTRANS-RXN)
   enzyme: UDP-N-acetylglucosamine—undecaprenyl-phosphate N-acetylglucosaminephosphotransferase [Bacillus subtilis], encoded by tagO (BSU35530); inhibited by a tunicamycin; located in plasma membrane (sensu Gram-positive Bacteria)
   enzyme: UDP-N-acetylglucosamine—undecaprenyl-phosphate N-acetylglucosaminephosphotransferase [Escherichia coli], encoded by rfe (b3784); cofactors: Mg2+; activated by CHAPS; inhibited by a tunicamycin; located in inner membrane (sensu Gram-negative Bacteria), cell wall (sensu Gram-negative Bacteria)
   enzyme: UDP-N-acetylglucosamine—undecaprenyl-phosphate N-acetylglucosaminephosphotransferase [Staphylococcus aureus], encoded by tarO (X5EH87); inhibited by a tunicamycin
   enzyme: undecaprenyl-phosphate N-acetylglucosaminyl 1-phosphate transferase [Bacillus subtilis], encoded by tarO (Q3V4K4); inhibited by a tunicamycin
   enzyme: UDP-N-acetylglucosamine—undecaprenyl-phosphate N-acetylglucosaminephosphotransferase, gene not recorded
   enzyme: UDP-N-acetylglucosamine-undecaprenyl-phosphate N-acetylglucosaminephosphotransferase [Escherichia coli], encoded by wecA
2. N-acetyl-α-D-glucosaminyldiphospho-ditrans,octacis-undecaprenol => N-acetyl-α-D-galactosaminyldiphospho-ditrans,octacis-undecaprenol (EC 5.1.3.26; RXN-14572)
   enzyme: N-acetyl-α-D-glucosaminyl-diphospho-ditrans,octacis-undecaprenol 4-epimerase [Escherichia coli], encoded by gnu (Q4KXC7), gnu (Z3206)
3. GDP-α-D-mannose + N-acetyl-α-D-galactosaminyldiphospho-ditrans,octacis-undecaprenol => GDP + alpha-D-Man-(1->3)-alpha-D-GalNAc-PP-Und + H+ (EC 2.4.1.-; RXN-22166)
   enzyme: GDP-Man:alpha-D-GalNAc-PP-Und alpha-(1,3)-mannosyltransferase, gene not recorded
4. GDP-α-D-mannose + alpha-D-Man-(1->3)-alpha-D-GalNAc-PP-Und => GDP + alpha-D-Man-(1->2)-alpha-D-Man-(1->3)-alpha-D-GalNAc-PP-Und + H+ (EC 2.4.1.-; RXN-22167)
   enzyme: GDP-Man:alpha-D-Man-(1,3)-alpha-D-GalNAc-PP-Und alpha-(1,2)-mannosyltransferase, gene not recorded
5. UDP-α-D-galactose + alpha-D-Man-(1->2)-alpha-D-Man-(1->3)-alpha-D-GalNAc-PP-Und => alpha-D-Gal-(1->6)-alpha-D-Man-(1->2)-alpha-D-Man-(1->3)-alpha-D-GalNAc-PP-Und + UDP + H+ (EC 2.4.1.-; RXN-22168)
   enzyme: UDP-Gal:alpha-D-Man-(1,2)-alpha-D-Man-(1,3)-alpha-D-GalNAc-PP-Und alpha-(1,6)-galactosyltransferase, gene not recorded
6. UDP-α-D-glucuronate + alpha-D-Gal-(1->6)-alpha-D-Man-(1->2)-alpha-D-Man-(1->3)-alpha-D-GalNAc-PP-Und => UDP + beta-D-GlcA-(1->4)-alpha-D-Gal-(1->6)-alpha-D-Man-(1->2)-alpha-D-Man-(1->3)-alpha-D-GalNAc-PP-Und + H+ (EC 2.4.1.-; RXN-22169)
   enzyme: UDP-GlcA:alpha-D-Gal-(1,6)-alpha-D-Man-(1,2)-alpha-D-Man-(1,3)-alpha-D-GalNAc-PP-Und beta-(1,4)-glucuronosyltransferase, gene not recorded
7. beta-D-GlcA-(1->4)-alpha-D-Gal-(1->6)-alpha-D-Man-(1->2)-alpha-D-Man-(1->3)-alpha-D-GalNAc-PP-Und + H+ [out] => beta-D-GlcA-(1->4)-alpha-D-Gal-(1->6)-alpha-D-Man-(1->2)-alpha-D-Man-(1->3)-alpha-D-GalNAc-PP-Und [out] + H+ (RXN-22170)
   enzyme: Shigella boydii B:6 O antigen repeat unit flippase, gene not recorded
8. 2 beta-D-GlcA-(1->4)-alpha-D-Gal-(1->6)-alpha-D-Man-(1->2)-alpha-D-Man-(1->3)-alpha-D-GalNAc-PP-Und => Shigella boydii serotype 6 O antigen + di-trans,octa-cis-undecaprenyl diphosphate + H+ (EC 2.4.99.-; RXN-22171)
   enzyme: Shigella boydii B:6 O antigen polymerase, gene not recorded
   follows step 6

Genes (5): tagO, rfe, tarO, wecA, gnu
